Relations of Homo sapiens ECPAS in Comparative Toxicogenomics Database, through Pathway Commons
This database curates links between chemicals and genes. Its gene-to-gene pairs are inferred by rule, often only because both genes are linked to the same chemical, so the cited papers may not show a direct effect.

ECPAS has its expression controlled by FGF2 [PMID 37664457]; NOG [PMID 27188386].
ECPAS has its state changed by AQP7 [PMID 11972053, 32406909]; AQP9 [PMID 11972053, 19341753, 32406909]; AS3MT [PMID 28537708, 32406909]; CTSL [PMID 23968587, 32406909]; GSTO1 [PMID 16930657, 32406909]; OGA; PNP [PMID 12928150, 19248796, 32406909]; SLCO1B1 [PMID 16479312, 32406909].
ECPAS is affected by 1-chloro-2,4-dinitrobenzene; 17beta-estradiol [PMID 14699072]; 2-palmitoylglycerol [PMID 37199045]; 4,4'-sulfonyldiphenol [PMID 34186270]; Arsenic Trioxide [PMID 20458559]; Bisphenol B [PMID 34186270]; FR900359 [PMID 37730182]; Resveratrol [PMID 23557933]; acrolein [PMID 32699268]; all-trans-retinoic acid [PMID 23724009, 33167477]; alpha-pinene [PMID 32699268]; aristolochic acid A [PMID 33212167]; arsenite(3-) [PMID 32406909]; bisphenol A [PMID 30903817, 34186270, 37567409]; bortezomib [PMID 20977926]; butanal [PMID 26079696]; copper(II) sulfate [PMID 19549813]; crocidolite asbestos [PMID 29523930]; cyclosporin A [PMID 20106945, 25562108]; dorsomorphin [PMID 27188386]; entinostat [PMID 26272509, 27188386]; enzyme inhibitor [PMID 23301498]; ivermectin [PMID 32959892]; menadione [PMID 20044591]; methylmercury chloride [PMID 28001369].
ECPAS is affected by ozone [PMID 32699268]; panobinostat [PMID 26272509, 27188386]; pentanal [PMID 26079696]; perfluorooctanoic acid [PMID 26879310]; phenylmercury acetate [PMID 26272509, 27188386]; ribonucleotide; sunitinib [PMID 31533062]; trichostatin A [PMID 24935251, 28542535]; valproic acid [PMID 23179753, 24383497, 24935251, 25192806, 25979313, 26272509 and 3 more]; volatile organic compound [PMID 32699268].
ECPAS is in a complex with G3BP1.